Calycin superfamily, Lipocalin
Organism: Homo sapiens
Source: UniProt family, family

Members (21):
- AMBP, APOD, APOM, C8G, LCN1, LCN10, LCN12, LCN15, LCN1P1, LCN2, LCN6, LCN8, LCN9, LCNL1, OBP2A, OBP2B, ORM1, ORM2, PAEP, PTGDS, RBP4